Relations of Homo sapiens INTS13 in Comparative Toxicogenomics Database, through Pathway Commons

INTS13 is affected by FR900359 [PMID 37730182]; Lactic Acid [PMID 30851411]; Resveratrol [PMID 23557933]; acrolein [PMID 32699268]; aflatoxin B1 [PMID 27153756]; all-trans-retinoic acid [PMID 33167477]; alpha-pinene [PMID 32699268]; aristolochic acid A [PMID 33212167]; bisphenol A [PMID 25047013, 25181051]; caffeine [PMID 35688186]; coumarin [PMID 35688186]; cyclosporin A [PMID 20106945, 25562108]; dicrotophos [PMID 28302478]; ethyl methanesulfonate [PMID 23649840]; formaldehyde [PMID 23649840]; hydrogen peroxide [PMID 18951874, 20044591]; ivermectin [PMID 32959892]; methyl methanesulfonate [PMID 23649840]; ozone [PMID 32699268]; paracetamol [PMID 21420995]; quercetin [PMID 21632981]; sodium arsenite [PMID 21925251]; testosterone [PMID 33359661]; valproic acid [PMID 25979313, 29154799]; volatile organic compound [PMID 32699268].